MLF2 (myeloid leukemia factor 2)
Signalling relations curated in SPIKE. Organism: Homo sapiens.

Interacts with: MMS19 (Y2H) [PMID 17145710, 17353931]; CIAO1 (Y2H) [PMID 17145710, 17353931]; AIFM1 (Y2H) [PMID 17145710, 17353931]; BAG2 (Y2H) [PMID 17145710, 17353931]; ABCD3 (Y2H) [PMID 17145710, 17353931]; RGS20 (Y2H) [PMID 17145710, 17353931]; PMVK (Y2H) [PMID 17145710, 17353931]; CIAO2B (Y2H) [PMID 17145710, 17353931]